Class: catalytic receptor

Ligands:
- fibatuzumab (antibody, binding, selective; pKd 9.0; mouse)
- fibatuzumab (antibody, binding, selective; pKd 9.0; human)
- compound 20 [PMID: 23489211] (inhibitor, inhibition; pIC50 5.6; mouse; PMID 23489211)
- compound 66 [PMID: 19788238] (inhibitor, inhibition; pIC50 7.4; human; PMID 19788238)
- compound 8h [PMID: 21561767] (inhibitor, inhibition; pIC50 8.9; human; PMID 21561767)
- sitravatinib (inhibitor, inhibition, non-selective; pIC50 9.0; human; PMID 26675259)

Target: EPH receptor A3
Family: Type XIII RTKs: Ephrin receptor family
Genes: human EPHA3; mouse Epha3; rat Epha3